Relations of Homo sapiens MMUT in HumanCyc, through Pathway Commons
The pairs below are inferred automatically from reactions and complexes. Any citations are for those, not for the pair itself.

MMUT catalyses a step that precedes the step catalysed by ACOT4 [PMID 1346616, 16940157]; ALAS1 [PMID 1346616, 1939222, 2095458, 2263504, 2567699, 8990001 and 7 more]; ALAS2 [PMID 1346616, 1939222, 2095458, 2263504, 2567699, 8990001 and 7 more]; CPT1A [PMID 1346616, 29425493]; KAT2A [PMID 1346616, 29211711]; OXCT1 [PMID 1346616, 2567699, 6016620, 8751852, 8990001, 10964512 and 7 more]; OXCT2 [PMID 1346616, 2567699, 8751852, 8990001, 10964512, 11756565 and 6 more].